Organism: Homo sapiens

Regulation collected from pathway and interaction resources:
Transcription factors without a cited paper, each regulates transcription of [this gene product]: STAT1 [HOCOMOCO, KEGG, PAZAR, DoRothEA confidence A]

Intercellular roles and location: intracellular

Target: ZNF619
Identifier: Q8N2I2
Protein name: Zinc finger protein 619